Organism: Pseudomonas fluorescens (strain Pf0-1)

Sub-pathway: pyridoxal 5'-phosphate from pyridoxal
Step 1 of 1: Pyridoxal kinase PdxY, gene pdxY (Pfl01_5650), UniProt Q3K4B8, EC 2.7.1.35
  pyridoxal + ATP = pyridoxal 5'-phosphate + ADP + H(+) [RHEA:10224]
  Cofactors: Mg(2+)
  Evidence for the pathway: by sequence model

Sub-pathway: pyridoxal 5'-phosphate from pyridoxamine 5'-phosphate
Step 1 of 1: Pyridoxine/pyridoxamine 5'-phosphate oxidase, gene pdxH (Pfl01_1229), UniProt Q3KGY4, EC 1.4.3.5
  pyridoxamine 5'-phosphate + O2 + H2O = pyridoxal 5'-phosphate + H2O2 + NH4(+) [RHEA:15817]
  pyridoxine 5'-phosphate + O2 = pyridoxal 5'-phosphate + H2O2 [RHEA:15149]
  Cofactors: FMN
  Evidence for the pathway: by sequence model

Sub-pathway: pyridoxal 5'-phosphate from pyridoxine 5'-phosphate
Step 1 of 1: Pyridoxine/pyridoxamine 5'-phosphate oxidase, gene pdxH (Pfl01_1229), UniProt Q3KGY4, EC 1.4.3.5
  pyridoxamine 5'-phosphate + O2 + H2O = pyridoxal 5'-phosphate + H2O2 + NH4(+) [RHEA:15817]
  pyridoxine 5'-phosphate + O2 = pyridoxal 5'-phosphate + H2O2 [RHEA:15149]
  Cofactors: FMN
  Evidence for the pathway: by sequence model

Pathway: pyridoxal 5'-phosphate salvage (cofactor metabolism) in Pseudomonas fluorescens (strain Pf0-1).
